L-tyrosyl-tRNATyr:L-tyrosyl-tRNATyr tyrosyltransferase (cyclizing)
KEGG reaction R10335

Equation
2 L-Tyrosyl-tRNA(Tyr) <=> 2 tRNA(Tyr) + Cyclo(L-tyrosyl-L-tyrosyl)

Compounds
* tRNA(Tyr) (C00787)
* L-Tyrosyl-tRNA(Tyr) (C02839, C24H30N6O12PR(C5H8O6PR)n)
* Cyclo(L-tyrosyl-L-tyrosyl) (C20516, C18H18N2O4)

Substrate-product pairs
* tRNA(Tyr) / L-Tyrosyl-tRNA(Tyr) (RC00055)

Enzymes
* cyclo(L-tyrosyl-L-tyrosyl) synthase (EC 2.3.2.21)

Cross-references
* RHEA: 46451
